Organism: Ehrlichia canis (strain Jake)

Sub-pathway: heme A from heme O
Step 1 of 1: Heme A synthase, gene ctaA (Ecaj_0709), UniProt Q3YRB4, EC 1.17.99.9
  Fe(II)-heme o + 2 A + H2O => Fe(II)-heme a + 2 AH2 [RHEA:63388]
  Cofactors: heme b
  Location: Cell membrane; Multi-pass membrane protein
  Function: Catalyzes the conversion of heme O to heme A by two successive hydroxylations of the methyl group at C8. The first hydroxylation forms heme I, the second hydroxylation results in an unstable dihydroxymethyl group, which spontaneously dehydrates, resulting in the formyl group of heme A.
  Evidence for the pathway: by sequence model

Pathway: heme A biosynthesis (porphyrin-containing compound metabolism) in Ehrlichia canis (strain Jake).
